Curated chemical-gene interactions, Comparative Toxicogenomics Database
Organism: Rattus norvegicus

The compound results in decreased activity of protein:
- Cyp1a1, Cyp1a2, Cyp2b1, Cyp2c11, Cyp2e1, Cyp3a62 (PMID 27432241)

The compound binds to protein:
- Esr1, Esr2 (PMID 20132880)

The compound results in increased expression of mRNA:
- Nr1i2 (PMID 31472229)

Effects on cell and tissue processes:
- the compound affects cellular respiration, in Testis, Mitochondria (PMID 33140513)

Compound: ethyl-p-hydroxybenzoate (MeSH C012313)
